(2E)-docosenoyl-CoA + NADPH + H(+) = docosanoyl-CoA + NADP(+)
Rhea reaction RHEA:39191

Participants:
- (2E)-docosenoyl-CoA [trans-2-docosenoyl-CoA(4−)]: CHEBI:74692; formula C43H72N7O17P3S, charge -4; SMILES CCCCCCCCCCCCCCCCCCC/C=C/C(=O)SCCNC(=O)CCNC(=O)[C@H](O)C(C)(C)COP(=O)([O-])OP(=O)([O-])OC[C@H]1O[C@@H](n2cnc3c(N)ncnc32)[C@H](O)[C@@H]1OP(=O)([O-])[O-]
- NADPH [NADPH(4−)]: CHEBI:57783; formula C21H26N7O17P3, charge -4; SMILES NC(=O)C1=CN([C@@H]2O[C@H](COP(=O)([O-])OP(=O)([O-])OC[C@H]3O[C@@H](n4cnc5c(N)ncnc54)[C@H](OP(=O)([O-])[O-])[C@@H]3O)[C@@H](O)[C@H]2O)C=CC1
- H(+) [hydron]: CHEBI:15378; formula H, charge 1; SMILES [H+]
- docosanoyl-CoA [docosanoyl-CoA(4−)]: CHEBI:65059; formula C43H74N7O17P3S, charge -4; SMILES CCCCCCCCCCCCCCCCCCCCCC(=O)SCCNC(=O)CCNC(=O)[C@H](O)C(C)(C)COP(=O)([O-])OP(=O)([O-])OC[C@H]1O[C@@H](n2cnc3c(N)ncnc32)[C@H](O)[C@@H]1OP(=O)([O-])[O-]
- NADP(+) [NADP(3−)]: CHEBI:58349; formula C21H25N7O17P3, charge -3; SMILES NC(=O)c1ccc[n+]([C@@H]2O[C@H](COP(=O)([O-])OP(=O)([O-])OC[C@H]3O[C@@H](n4cnc5c(N)ncnc54)[C@H](OP(=O)([O-])[O-])[C@@H]3O)[C@@H](O)[C@H]2O)c1
Reaction SMILES (left to right): CCCCCCCCCCCCCCCCCCC/C=C/C(=O)SCCNC(=O)CCNC(=O)[C@H](O)C(C)(C)COP(=O)([O-])OP(=O)([O-])OC[C@H]1O[C@@H](N2C=NC3=C2N=CN=C3N)[C@H](O)[C@@H]1OP(=O)([O-])[O-].NC(=O)C1=CN([C@@H]2O[C@H](COP(=O)([O-])OP(=O)([O-])OC[C@H]3O[C@@H](N4C=NC5=C4N=CN=C5N)[C@H](OP(=O)([O-])[O-])[C@@H]3O)[C@@H](O)[C@H]2O)C=CC1.[H+]>>CCCCCCCCCCCCCCCCCCCCCC(=O)SCCNC(=O)CCNC(=O)[C@H](O)C(C)(C)COP(=O)([O-])OP(=O)([O-])OC[C@H]1O[C@@H](N2C=NC3=C2N=CN=C3N)[C@H](O)[C@@H]1OP(=O)([O-])[O-].NC(=O)C1=CC=C[N+]([C@@H]2O[C@H](COP(=O)([O-])OP(=O)([O-])OC[C@H]3O[C@@H](N4C=NC5=C4N=CN=C5N)[C@H](OP(=O)([O-])[O-])[C@@H]3O)[C@@H](O)[C@H]2O)=C1
Status: approved, chemically balanced.
Gene Ontology function: GO:0019166 trans-2-enoyl-CoA reductase (NADPH) activity
Specific form of: a long-chain (2E)-enoyl-CoA + NADPH + H(+) = a long-chain 2,3-saturated fatty acyl-CoA + NADP(+) (RHEA:87663)

Enzymes curated in Swiss-Prot (1 proteins, 1 organisms):
- Saccharomyces cerevisiae (strain ATCC 204508 / S288c) (Baker's yeast): TSC13, Very-long-chain enoyl-CoA reductase (Q99190; physiological direction left-to-right; experimental; PMID:17719544)

Literature: PMID:12482854
